Organism: Escherichia coli K-12 MG1655
Source: EcoCyc 27.1

Steps:
1. 3-phenylpropanoate + NADH + oxygen + H+ => 3-(5,6-dihydroxycyclohexa-1,3-dien-1-yl)propanoate + NAD+ (EC 1.14.12.19)
   enzyme: 3-phenylpropionate dioxygenase, encoded by hcaE (b2538) + hcaF (b2539) + hcaD (b2542) + hcaC (b2540); evidence: experimental, PMID 3531186
2. 3-(5,6-dihydroxycyclohexa-1,3-dien-1-yl)propanoate + NAD+ => H+ + 3-(2,3-dihydroxyphenyl)propanoate + NADH (EC 1.3.1.87)
   enzyme: 2,3-dihydroxy-2,3-dihydrophenylpropionate dehydrogenase, encoded by hcaB (b2541); evidence: experimental, PMID 3531186
3. H+ + 3-(3-hydroxyphenyl)propanoate + NADH + oxygen => H2O + 3-(2,3-dihydroxyphenyl)propanoate + NAD+ (EC 1.14.13.127)
   enzyme: 3-(3-hydroxyphenyl)propanoate hydroxylase, encoded by mhpA (b0347); cofactors: FAD; Km NADPH 437 µM, NADH 381 µM; kcat NADPH 0.733333 /s, NADH 0.691667 /s; evidence: experimental, PMID 6345502, 3531186, 31811039
4. 3-(2,3-dihydroxyphenyl)propanoate + oxygen => H+ + (2Z,4E)-2-hydroxy-6-oxonona-2,4-diene-1,9-dioate (EC 1.13.11.16)
   enzyme: 2,3-dihydroxyphenylpropionate 1,2-dioxygenase, encoded by mhpB (b0348); cofactors: Fe2+; inhibited by 5,5'-dithio-bis-2-nitrobenzoate, p-hydroxymercuribenzoate; Km 3-propylcatechol 154 µM, 3-ethylcatechol 185 µM, 3-phenylethylcatechol 94 µM, methyl-2,3-dihydroxyphenylpropanoate 37 µM, catechol 720 µM, 3-methylcatechol 90 µM, 3-(2,3-dihydroxyphenyl)propanoate 26 µM; kcat 3-(2,3-dihydroxyphenyl)propanoate 29 /s; evidence: experimental, PMID 6345502, 3531186, 8399388, 8752345, 15491145
   follows step 2
5. (2Z,4E)-2-hydroxy-6-oxonona-2,4-diene-1,9-dioate + H2O => (2Z)-2-hydroxypenta-2,4-dienoate + succinate + H+ (EC 3.7.1.14)
   enzyme: 2-hydroxy-6-ketonona-2,4-dienedioate hydrolase, encoded by mhpC (b0349); inhibited by p-hydroxymercuribenzoate; Km (2Z,4E)-2-hydroxy-6-oxonona-2,4-diene-1,9-dioate 2.1 µM; kcat (2Z,4E)-2-hydroxy-6-oxonona-2,4-diene-1,9-dioate 36 /s; evidence: experimental, PMID 6345502, 9315862, 9315863, 10684634
6. (2Z)-2-hydroxypenta-2,4-dienoate + H2O => 4-hydroxy-2-oxopentanoate (EC 4.2.1.80)
   enzyme: 2-oxopent-4-enoate hydratase, encoded by mhpD (b0350); cofactors: Mn2+; inhibited by oxalate; evidence: experimental, PMID 6345511, 6345502, 9492273
7. 4-hydroxy-2-oxopentanoate <=> acetaldehyde + pyruvate (EC 4.1.3.39)
   enzyme: 4-hydroxy-2-oxovalerate aldolase, encoded by mhpE (b0352); Km acetaldehyde 62900 µM; kcat acetaldehyde 205.4 /s; evidence: experimental, PMID 6345502, 9758851, 16782065. Note: The enzyme is highly specific for the acetaldehyde acceptor, but will accept α-ketobutyrate or phenylpyruvate as the carbonyl donor instead of pyruvate. The enzyme is able to catalyze the reverse reaction, but the Keq is 17 M, in favor of the forward reaction [PMID 9758851].
8. NAD+ + coenzyme A + acetaldehyde <=> H+ + NADH + acetyl-CoA (EC 1.2.1.10)
   enzyme: acetaldehyde dehydrogenase (acetylating), encoded by mhpF (b0351); inhibited by acetaldehyde (competitive); Km acetaldehyde 38000 µM, coenzyme A 90 µM, NAD+ 250 µM; kcat acetaldehyde 15.7 /s; evidence: computational, experimental, PMID 9098055, 23237860, 19915031, 24269999, 26384570
   enzyme: acetaldehyde dehydrogenase, encoded by adhE (b1241); activated by a thiol, 3-pyridinecarboxaldehyde adenine dinucleotide, NAD+; inhibited by AMP, ADP-D-ribose, AMP (competitive), guaiacol, benzaldehyde (competitive); Km acetaldehyde 5400 µM; evidence: experimental, PMID 6752127, 10612730, 10922373, 7033467, 17280641. Note: The data from [PMID 4301680] and [PMID 7034777] are for E. coli B using partially purified AdhE, and purified AdhE, respectively. Non-substrates included chloral, formaldehyde, benzaldehyde, and D,L-glyceraldehyde. The substrate butanal was 30-40% as active as acetaldehyde, and propanal was 60% as active [PMID 4301680].
   enzyme: acetaldehyde dehydrogenase, encoded by eutE (b2455); evidence: experimental, PMID 24269999, 26384570

Genes (13): hcaE, hcaF, hcaD, hcaC, hcaB, mhpA, mhpB, mhpC, mhpD, mhpE, mhpF, adhE, eutE

The pathway described above is: 3-phenylpropanoate and 3-(3-hydroxyphenyl)propanoate degradation

Identifier: PWY0-1277
Synonyms: 3-phenylpropionate and 3-(3-hydroxyphenyl)propionate degradation
Pathway class: Aromatic Compounds Degradation
Sub-pathways: 2-hydroxypenta-2,4-dienoate degradation; 3-phenylpropanoate and 3-(3-hydroxyphenyl)propanoate degradation to 2-hydroxypentadienoate
Linked pathways: acetyl-CoA -> TCA cycle I (prokaryotic)
Evidence: experimental
References: PMID 6345502

Summary:
Different strains of E. coli have the ability to utilize certain aromatic acids as the sole source of carbon. Shown here, E. coli K-12 can grow on both 3-phenylpropanoate and 3-(3-hydroxyphenyl)propanoate [PMID 6345502]. 

This is one of only two aromatic-ring-cleavage pathways found in E. coli (for the second one, see phenylacetate degradation I (aerobic)). That E. coli can degrade aromatic acids suggests a wider natural distribution for the organism than the anaerobic environment of the animal gut [PMID 6345502]. In the utilization of aromatic acids as a carbon and energy source, E. coli employs a branched meta-cleavage pathway for the degradation of 3-phenylpropionate and 3-(3-hydroxyphenyl)propionate. Degradation of these two compounds ultimately yields succinate, acetaldehyde and pyruvate. Acetaldehyde is further metabolized to yield acetyl-CoA. The pathway has eight known steps, which makes it among the longest catabolic sequences in E. coli. [PMID 3531186, 8399388, 9098055]
